Caption: Proposed biosynthetic pathway to thiols and disulfides, exemplified for bis(2-methylpropyl) disulfide (27) and methyl 2-methylpropyl disulfide (18). tr: transamination; dc: decarboxylation; OAS: O-acetylserine lyase; malY: cystathione lyase; ox: oxidation; and mdeA: methionine γ-lyase.
Paper: Thiol Metabolism and Volatile Metabolome of Clostridioides difficile. Peter Biwer, et al. Front Microbiol. 2022;13:864587. PMC9243749, F6
Pathway figure: Thiol Metabolism and Volatile Metabolome of Clostridioides difficile
